MNXR205574: reaction in the MetaNetX namespace

Reaction: NADH (MNXM10) + acetyl-CoA (MNXM1104266) + diphosphate (MNXM11) + AMP (MNXM728294) + H2O2 (MNXM732620) + (2R)-5-[(2R)-6-hydroxy-2,7,8-trimethyl-3,4-dihydro-2H-chromen-2-yl]-2-methylpentanoic acid (MNXM745623) = 7'-Carboxy-gamma-tocotrienol (MNXM39014) + ATP (MNXM3) + CoA (MNXM727276) + O2 (MNXM735438) + NAD(+) (MNXM8) + H2O (WATER)
Not balanced or not checked.
Compounds:
- NADH (MNXM10; chebi:57945), C21H27N7O14P2, charge -2, SMILES NC(=O)C1=CN([C@@H]2O[C@H](COP(=O)([O-])OP(=O)([O-])OC[C@H]3O[C@@H](N4C=NC5=C4N=CN=C5N)[C@H](O)[C@@H]3O)[C@@H](O)[C@H]2O)C=CC1
- acetyl-CoA (MNXM1104266; chebi:57288), C23H34N7O17P3S, charge -4, SMILES CC(=O)SCCNC(=O)CCNC(=O)[C@H](O)C(C)(C)COP(=O)([O-])OP(=O)([O-])OC[C@H]1O[C@@H](N2C=NC3=C2N=CN=C3N)[C@H](O)[C@@H]1OP(=O)([O-])[O-]
- diphosphate (MNXM11; chebi:33019), HO7P2, charge -3, SMILES [H]OP(=O)([O-])OP(=O)([O-])[O-]
- AMP (MNXM728294; chebi:456215), C10H12N5O7P, charge -2, SMILES NC1=NC=NC2=C1N=CN2[C@@H]1O[C@H](COP(=O)([O-])[O-])[C@@H](O)[C@H]1O
- H2O2 (MNXM732620; chebi:16240), H2O2, charge 0, SMILES [H]OO[H]
- (2R)-5-[(2R)-6-hydroxy-2,7,8-trimethyl-3,4-dihydro-2H-chromen-2-yl]-2-methylpentanoic acid (MNXM745623; chebi:138782), C18H26O4, charge 0, SMILES CC1=C(C)C2=C(C=C1O)CC[C@@](C)(CCC[C@@H](C)C(=O)O)O2
- 7'-Carboxy-gamma-tocotrienol (MNXM39014; hmdb:HMDB0012851), C20H28O4, charge 0, SMILES CC1=C(C)C2=C(C=C1O)CC[C@@](C)(CC/C=C(\C)CCC(=O)O)O2
- ATP (MNXM3; chebi:30616), C10H12N5O13P3, charge -4, SMILES NC1=NC=NC2=C1N=CN2[C@@H]1O[C@H](COP(=O)([O-])OP(=O)([O-])OP(=O)([O-])[O-])[C@@H](O)[C@H]1O
- CoA (MNXM727276; chebi:57287), C21H32N7O16P3S, charge -4, SMILES CC(C)(COP(=O)([O-])OP(=O)([O-])OC[C@H]1O[C@@H](N2C=NC3=C2N=CN=C3N)[C@H](O)[C@@H]1OP(=O)([O-])[O-])[C@@H](O)C(=O)NCCC(=O)NCCS
- O2 (MNXM735438; chebi:15379), O2, charge 0, SMILES O=O
- NAD(+) (MNXM8; chebi:57540), C21H26N7O14P2, charge -1, SMILES NC(=O)C1=CC=C[N+]([C@@H]2O[C@H](COP(=O)([O-])OP(=O)([O-])OC[C@H]3O[C@@H](N4C=NC5=C4N=CN=C5N)[C@H](O)[C@@H]3O)[C@@H](O)[C@H]2O)=C1
- H2O (WATER; mnx:WATER), H2O, charge 0, SMILES [H]O[H]

The same reaction in each source database:
- VMH HMR_6451: Water + O2 + 3 h + Nicotinamide adenine dinucleotide + Coenzyme A + ATP + 7-Carboxy-gamma-tocotrienol => Nicotinamide adenine dinucleotide - reduced + Acetyl-CoA + AMP + Diphosphate + Hydrogen peroxide + 5-Carboxy-gamma-chromanol
